One subsystem of iECB_1328, a genome-scale metabolic model of Escherichia coli B str. REL606: 1 reaction.

- H2O + Urocanate => 4-Imidazolone-5-propanoate in the cytosol. Urocanase (EC 4.2.1.49), no gene assigned. Closed in the default model.

Subsystem: Histidine metabolism